Organism: Homo sapiens

Regulation collected from pathway and interaction resources:
BIRC6+RPS27A complex activates [this gene product] [SIGNOR; PMID 34199813]
BIRC6+UBA52 complex activates [this gene product] [SIGNOR; PMID 34199813]
BIRC6+UBB complex activates [this gene product] [SIGNOR; PMID 34199813]
BIRC6+UBC complex activates [this gene product] [SIGNOR; PMID 34199813]
RPS27A+UBE2A complex activates [this gene product] [SIGNOR; PMID 34199813]
RPS27A+UBE2B complex activates [this gene product] [SIGNOR; PMID 34199813]
RPS27A+UBE2C complex activates [this gene product] [SIGNOR; PMID 34199813]
RPS27A+UBE2D1 complex activates [this gene product] [SIGNOR; PMID 34199813]
RPS27A+UBE2D2 complex activates [this gene product] [SIGNOR; PMID 34199813]
RPS27A+UBE2D3 complex activates [this gene product] [SIGNOR; PMID 34199813]
RPS27A+UBE2D4 complex activates [this gene product] [SIGNOR; PMID 34199813]
RPS27A+UBE2E1 complex activates [this gene product] [SIGNOR; PMID 34199813]
RPS27A+UBE2E2 complex activates [this gene product] [SIGNOR; PMID 34199813]
RPS27A+UBE2E3 complex activates [this gene product] [SIGNOR; PMID 34199813]
RPS27A+UBE2G1 complex activates [this gene product] [SIGNOR; PMID 34199813]
RPS27A+UBE2G2 complex activates [this gene product] [SIGNOR; PMID 34199813]
RPS27A+UBE2H complex activates [this gene product] [SIGNOR; PMID 34199813]
RPS27A+UBE2I complex activates [this gene product] [SIGNOR; PMID 34199813]
RPS27A+UBE2J1 complex activates [this gene product] [SIGNOR; PMID 34199813]
RPS27A+UBE2J2 complex activates [this gene product] [SIGNOR; PMID 34199813]
RPS27A+UBE2K complex activates [this gene product] [SIGNOR; PMID 34199813]
RPS27A+UBE2L3 complex activates [this gene product] [SIGNOR; PMID 34199813]
RPS27A+UBE2L5 complex activates [this gene product] [SIGNOR; PMID 34199813]
RPS27A+UBE2L6 complex activates [this gene product] [SIGNOR; PMID 34199813]
RPS27A+UBE2M complex activates [this gene product] [SIGNOR; PMID 34199813]
RPS27A+UBE2N complex activates [this gene product] [SIGNOR; PMID 34199813]
RPS27A+UBE2NL complex activates [this gene product] [SIGNOR; PMID 34199813]
RPS27A+UBE2Q1 complex activates [this gene product] [SIGNOR; PMID 34199813]
RPS27A+UBE2Q2 complex activates [this gene product] [SIGNOR; PMID 34199813]
RPS27A+UBE2R2 complex activates [this gene product] [SIGNOR; PMID 34199813]
RPS27A+UBE2S complex activates [this gene product] [SIGNOR; PMID 34199813]
RPS27A+UBE2T complex activates [this gene product] [SIGNOR; PMID 34199813]
RPS27A+UBE2U complex activates [this gene product] [SIGNOR; PMID 34199813]
RPS27A+UBE2V1 complex activates [this gene product] [SIGNOR; PMID 34199813]
RPS27A+UBE2V2 complex activates [this gene product] [SIGNOR; PMID 34199813]
RPS27A+UBE2W complex activates [this gene product] [SIGNOR; PMID 34199813]
RPS27A+UBE2Z complex activates [this gene product] [SIGNOR; PMID 34199813]
UBA52+UBE2A complex activates [this gene product] [SIGNOR; PMID 34199813]
UBA52+UBE2B complex activates [this gene product] [SIGNOR; PMID 34199813]
UBA52+UBE2C complex activates [this gene product] [SIGNOR; PMID 34199813]
UBA52+UBE2D1 complex activates [this gene product] [SIGNOR; PMID 34199813]
UBA52+UBE2D2 complex activates [this gene product] [SIGNOR; PMID 34199813]
UBA52+UBE2D3 complex activates [this gene product] [SIGNOR; PMID 34199813]
UBA52+UBE2D4 complex activates [this gene product] [SIGNOR; PMID 34199813]
UBA52+UBE2E1 complex activates [this gene product] [SIGNOR; PMID 34199813]
UBA52+UBE2E2 complex activates [this gene product] [SIGNOR; PMID 34199813]
UBA52+UBE2E3 complex activates [this gene product] [SIGNOR; PMID 34199813]
UBA52+UBE2G1 complex activates [this gene product] [SIGNOR; PMID 34199813]
UBA52+UBE2G2 complex activates [this gene product] [SIGNOR; PMID 34199813]
UBA52+UBE2H complex activates [this gene product] [SIGNOR; PMID 34199813]
UBA52+UBE2I complex activates [this gene product] [SIGNOR; PMID 34199813]
UBA52+UBE2J1 complex activates [this gene product] [SIGNOR; PMID 34199813]
UBA52+UBE2J2 complex activates [this gene product] [SIGNOR; PMID 34199813]
UBA52+UBE2K complex activates [this gene product] [SIGNOR; PMID 34199813]
UBA52+UBE2L3 complex activates [this gene product] [SIGNOR; PMID 34199813]
UBA52+UBE2L5 complex activates [this gene product] [SIGNOR; PMID 34199813]
UBA52+UBE2L6 complex activates [this gene product] [SIGNOR; PMID 34199813]
UBA52+UBE2M complex activates [this gene product] [SIGNOR; PMID 34199813]
UBA52+UBE2N complex activates [this gene product] [SIGNOR; PMID 34199813]
UBA52+UBE2NL complex activates [this gene product] [SIGNOR; PMID 34199813]
UBA52+UBE2Q1 complex activates [this gene product] [SIGNOR; PMID 34199813]
UBA52+UBE2Q2 complex activates [this gene product] [SIGNOR; PMID 34199813]
UBA52+UBE2R2 complex activates [this gene product] [SIGNOR; PMID 34199813]
UBA52+UBE2S complex activates [this gene product] [SIGNOR; PMID 34199813]
UBA52+UBE2T complex activates [this gene product] [SIGNOR; PMID 34199813]
UBA52+UBE2U complex activates [this gene product] [SIGNOR; PMID 34199813]
UBA52+UBE2V1 complex activates [this gene product] [SIGNOR; PMID 34199813]
UBA52+UBE2V2 complex activates [this gene product] [SIGNOR; PMID 34199813]
UBA52+UBE2W complex activates [this gene product] [SIGNOR; PMID 34199813]
UBA52+UBE2Z complex activates [this gene product] [SIGNOR; PMID 34199813]
UBB+UBE2A complex activates [this gene product] [SIGNOR; PMID 34199813]
UBB+UBE2B complex activates [this gene product] [SIGNOR; PMID 34199813]
UBB+UBE2C complex activates [this gene product] [SIGNOR; PMID 34199813]
UBB+UBE2D1 complex activates [this gene product] [SIGNOR; PMID 34199813]
UBB+UBE2D2 complex activates [this gene product] [SIGNOR; PMID 34199813]
UBB+UBE2D3 complex activates [this gene product] [SIGNOR; PMID 34199813]
UBB+UBE2D4 complex activates [this gene product] [SIGNOR; PMID 34199813]
UBB+UBE2E1 complex activates [this gene product] [SIGNOR; PMID 34199813]
UBB+UBE2E2 complex activates [this gene product] [SIGNOR; PMID 34199813]
UBB+UBE2E3 complex activates [this gene product] [SIGNOR; PMID 34199813]
UBB+UBE2G1 complex activates [this gene product] [SIGNOR; PMID 34199813]
UBB+UBE2G2 complex activates [this gene product] [SIGNOR; PMID 34199813]
UBB+UBE2H complex activates [this gene product] [SIGNOR; PMID 34199813]
UBB+UBE2I complex activates [this gene product] [SIGNOR; PMID 34199813]
UBB+UBE2J1 complex activates [this gene product] [SIGNOR; PMID 34199813]
UBB+UBE2J2 complex activates [this gene product] [SIGNOR; PMID 34199813]
UBB+UBE2K complex activates [this gene product] [SIGNOR; PMID 34199813]
UBB+UBE2L3 complex activates [this gene product] [SIGNOR; PMID 34199813]
UBB+UBE2L5 complex activates [this gene product] [SIGNOR; PMID 34199813]
UBB+UBE2L6 complex activates [this gene product] [SIGNOR; PMID 34199813]
UBB+UBE2M complex activates [this gene product] [SIGNOR; PMID 34199813]
UBB+UBE2N complex activates [this gene product] [SIGNOR; PMID 34199813]
UBB+UBE2NL complex activates [this gene product] [SIGNOR; PMID 34199813]
UBB+UBE2Q1 complex activates [this gene product] [SIGNOR; PMID 34199813]
UBB+UBE2Q2 complex activates [this gene product] [SIGNOR; PMID 34199813]
UBB+UBE2R2 complex activates [this gene product] [SIGNOR; PMID 34199813]
UBB+UBE2S complex activates [this gene product] [SIGNOR; PMID 34199813]
UBB+UBE2T complex activates [this gene product] [SIGNOR; PMID 34199813]
UBB+UBE2U complex activates [this gene product] [SIGNOR; PMID 34199813]
UBB+UBE2V1 complex activates [this gene product] [SIGNOR; PMID 34199813]
UBB+UBE2V2 complex activates [this gene product] [SIGNOR; PMID 34199813]
UBB+UBE2W complex activates [this gene product] [SIGNOR; PMID 34199813]
UBB+UBE2Z complex activates [this gene product] [SIGNOR; PMID 34199813]
UBC+UBE2A complex activates [this gene product] [SIGNOR; PMID 34199813]
UBC+UBE2B complex activates [this gene product] [SIGNOR; PMID 34199813]
UBC+UBE2C complex activates [this gene product] [SIGNOR; PMID 34199813]
UBC+UBE2D1 complex activates [this gene product] [SIGNOR; PMID 34199813]
UBC+UBE2D2 complex activates [this gene product] [SIGNOR; PMID 34199813]
UBC+UBE2D3 complex activates [this gene product] [SIGNOR; PMID 34199813]
UBC+UBE2D4 complex activates [this gene product] [SIGNOR; PMID 34199813]
UBC+UBE2E1 complex activates [this gene product] [SIGNOR; PMID 34199813]
UBC+UBE2E2 complex activates [this gene product] [SIGNOR; PMID 34199813]
UBC+UBE2E3 complex activates [this gene product] [SIGNOR; PMID 34199813]
UBC+UBE2G1 complex activates [this gene product] [SIGNOR; PMID 34199813]
UBC+UBE2G2 complex activates [this gene product] [SIGNOR; PMID 34199813]
UBC+UBE2H complex activates [this gene product] [SIGNOR; PMID 34199813]
UBC+UBE2I complex activates [this gene product] [SIGNOR; PMID 34199813]
UBC+UBE2J1 complex activates [this gene product] [SIGNOR; PMID 34199813]
UBC+UBE2J2 complex activates [this gene product] [SIGNOR; PMID 34199813]
UBC+UBE2K complex activates [this gene product] [SIGNOR; PMID 34199813]
UBC+UBE2L3 complex activates [this gene product] [SIGNOR; PMID 34199813]
UBC+UBE2L5 complex activates [this gene product] [SIGNOR; PMID 34199813]
UBC+UBE2L6 complex activates [this gene product] [SIGNOR; PMID 34199813]
UBC+UBE2M complex activates [this gene product] [SIGNOR; PMID 34199813]
UBC+UBE2N complex activates [this gene product] [SIGNOR; PMID 34199813]
UBC+UBE2NL complex activates [this gene product] [SIGNOR; PMID 34199813]
UBC+UBE2Q1 complex activates [this gene product] [SIGNOR; PMID 34199813]
UBC+UBE2Q2 complex activates [this gene product] [SIGNOR; PMID 34199813]
UBC+UBE2R2 complex activates [this gene product] [SIGNOR; PMID 34199813]
UBC+UBE2S complex activates [this gene product] [SIGNOR; PMID 34199813]
UBC+UBE2T complex activates [this gene product] [SIGNOR; PMID 34199813]
UBC+UBE2U complex activates [this gene product] [SIGNOR; PMID 34199813]
UBC+UBE2V1 complex activates [this gene product] [SIGNOR; PMID 34199813]
UBC+UBE2V2 complex activates [this gene product] [SIGNOR; PMID 34199813]
UBC+UBE2W complex activates [this gene product] [SIGNOR; PMID 34199813]
UBC+UBE2Z complex activates [this gene product] [SIGNOR; PMID 34199813]

Intercellular roles and location: intracellular

Target: TRIM64
Identifier: A6NGJ6
Protein name: Tripartite motif-containing protein 64